6-oxocyclohex-1-ene-1-carbonyl-CoA hydro-lyase (2-hydroxy-6-oxocyclohexane-1-carbonyl-CoA-forming)
KEGG reaction R10696

Equation
6-Oxocyclohex-1-ene-1-carbonyl-CoA + H2O <=> 2-Hydroxy-6-oxocyclohexane-1-carbonyl-CoA

Compounds
  H2O (C00001, H2O)
  6-Oxocyclohex-1-ene-1-carbonyl-CoA (C09821, C28H42N7O18P3S)
  2-Hydroxy-6-oxocyclohexane-1-carbonyl-CoA (C09825, C28H44N7O19P3S)

Substrate-product pairs
  6-Oxocyclohex-1-ene-1-carbonyl-CoA / 2-Hydroxy-6-oxocyclohexane-1-carbonyl-CoA (RC03237)

Enzymes
  6-oxocyclohex-1-ene-1-carbonyl-CoA hydratase (EC 3.7.1.21)

Orthologs
  6-oxocyclohex-1-ene-carbonyl-CoA hydrolase (oah, K07539)

Comment
  the first step of two-step reaction (see R05594, R10696+R05593)
  subsequently R05593

Cross-references
  RHEA: 40066
